A drug group

The drug group described above: Flavin adenine dinucleotide
KEGG drug group DG02941

[Members]
* D00005  Flavin adenine dinucleotide (JAN)
* D02011  Flavin adenine dinucleotide sodium (JP18)
